Fur regulon
Cyanothece sp. PCC 8801, RegPrecise 3

Biological process: Iron homeostasis
Effector: Iron ion, (Fe2+)
Regulator family: FUR
Regulator locus tag: PCC8801_0870
Regulog: Fur - Cyanobacteria
Regulator type: Transcription factor
Regulation mode: repressor
Size: 24 genes in 14 operons
Method: comparative genomics reconstruction; positions are relative to the first gene's start codon

Regulated operons:
Operon chlL-cce_4533-chlN
  Site: ATTTAGTAAATTTTAAAGT at -242 (score 2.7)
  chlL (PCC8801_0791): Light-independent protochlorophyllide reductase, iron-sulfur ATP-binding protein
  cce_4533 (PCC8801_0790): Conserved hypothetical protein
  chlN (PCC8801_0789): Light-independent protochlorophyllide reductase, subunit N
Operon exbB-exbD
  Site: ATTGATAACTTTTCTCAAT at -38 (score 5.7)
  exbB (PCC8801_3017): Iron-siderophore complex transporter
  exbD (PCC8801_3016): Iron-siderophore complex transporter
Operon sll1407
  Site: AATAATTAATTTTTTTTAT at -107 (score 3.3)
  sll1407 (PCC8801_0349): Predicted methyltransferase
Operon SYNPCC7002_G0061-SYNPCC7002_G0062
  Site: AATATTTTATATTTATAGT at -184 (score 2)
  SYNPCC7002_G0061 (PCC8801_1928): Two-component sensor histidine kinase
  SYNPCC7002_G0062 (PCC8801_1927): Two-component response regulator, LuxR family
Operon nifJ
  Site: TTTGTCAATAATTTGTAAC at -67 (score 3.4)
  nifJ (PCC8801_3918): Pyruvate-flavodoxin oxidoreductase
Operon SYNPCC7002_A2351
  Site: ATTTCTCCTTATTTTTAAT at -247 (score 3.1)
  SYNPCC7002_A2351 (PCC8801_2575): Conserved hypothetical protein
Operon coxB-coxA-coxC
  Site: TTTGTTTATTATTTGTTAC at -152 (score 2.7)
  coxB (PCC8801_0567): Cytochrome c oxidase, subunit II
  coxA (PCC8801_0568): Cytochrome c oxidase, subunit I
  coxC (PCC8801_0569): Cytochrome c oxidase, subunit III
Operon fdx-psbM
  Site: ATTGTAAAAAAATATTAAC at -49 (score 3.8)
  fdx (PCC8801_2860): Predicted ferredoxin
  psbM (PCC8801_2861): Photosystem II reaction center M protein
Operon sufA-sufA
  Site: ATTAGGAATAATTAGCAAC at -90 (score 4)
  sufA (PCC8801_1443): Fe ABC transport system, substrate-binding protein
  sufA (PCC8801_1444): Fe ABC transport system, substrate-binding protein
Operon chlH
  Site: ATTTGTCAATATTTGTAAC at -186 (score 2.3)
  chlH (PCC8801_4320): Protoporphyrin IX magnesium chelatase, subunit H
Operon SYNPCC7002_A0913
  Site: TATGATAAAATTTATTAAA at -67 (score 4.4)
  SYNPCC7002_A0913 (PCC8801_2812): Conserved hypothetical protein
Operon fur
  Site: GTTGCAAATTATTTGCAAT at -97 (score 4.6)
  fur (PCC8801_0870): Ferric uptake regulator, Fur family
Operon ctaA-ctaB
  Site: TTTTATTAACTTATGTAAA at -185 (score 2.2)
  ctaA (PCC8801_0256): Heme A synthase
  ctaB (PCC8801_0255): Protoheme IX farnesyltransferase
Operon SYNPCC7002_G0098-fecB
  Site: GTTGACAAAAATTCTCATT at -89 (score 5.5)
  SYNPCC7002_G0098 (PCC8801_3039): Predicted TonB-dependent siderophore receptor
  fecB (PCC8801_3038): Fe(3+) dicitrate ABC transport system, substrate-binding protein
